Organism: Synechococcus sp. (strain ATCC 27144 / PCC 6301 / SAUG 1402/1) (Anacystis nidulans)

Sub-pathway: UMP from uracil
Step 1 of 1: Uracil phosphoribosyltransferase, gene upp (syc2376_d), UniProt Q5MZF4, EC 2.4.2.9
  UMP + diphosphate = 5-phospho-alpha-D-ribose 1-diphosphate + uracil [RHEA:13017]
  Cofactors: Mg(2+)
  Regulation: Allosterically activated by GTP.
  Function: Catalyzes the conversion of uracil and 5-phospho-alpha-D-ribose 1-diphosphate (PRPP) to UMP and diphosphate.
  Evidence for the pathway: by sequence model

Pathway: UMP biosynthesis via salvage pathway (pyrimidine metabolism) in Synechococcus sp. (strain ATCC 27144 / PCC 6301 / SAUG 1402/1) (Anacystis nidulans).
